MTCP1 (mature T-cell proliferation 1)
Signalling relations curated in SPIKE. Organism: Homo sapiens.

Interacts with: AKT1 (IP) [PMID 16189514]; EWSR1 (IP) [PMID 16189514, 16713569]